Reaction: H2O + Quercetin 4-O-beta-D-glucoside <-> beta-D-Glucose + Quercetin (SABIO-RK)
MetaNetX Reaction: MNXR131247

Homo sapiens: beta-glucosidase (EC 3.2.1.21), GBA3 (Q9H227). Source: Functional expression of human liver cytosolic b-glucosidase in Pichia pastoris (PMID 11784319).
  H2O + Quercetin 4-O-beta-D-glucoside => Quercetin + beta-D-Glucose; tissue liver; rate law Michaelis-Menten; recombinant; pH 6.5, 37 °C; kcat 1.08 ± 0.02 s^-1, specific enz. activity 1.983e-05 mol s^-1 g^-1, Km(Quercetin 4-O-beta-D-glucoside) 0.0318 ± 0.0029 M, concentration(Quercetin 4-O-beta-D-glucoside) 0.0005 M, kcat/Km(Quercetin 4-O-beta-D-glucoside) 3.4e+04 M^-1 s^-1
Homo sapiens: beta-glucosidase (EC 3.2.1.21), GBA3 (Q9H227). Source: Substrate (aglycone) specificity of human cytosolic beta-glucosidase (PMID 12667141).
  Quercetin 4-O-beta-D-glucoside + H2O => Quercetin + beta-D-Glucose
  H2O + Quercetin 4-O-beta-D-glucoside => Quercetin + beta-D-Glucose
  values for mutant V168Y, pH 6.5, 37.0 °C: Km(Quercetin 4-O-beta-D-glucoside) 0.000118 M, kcat(Quercetin 4-O-beta-D-glucoside) 0.19 s^-1, kcat/Km(Quercetin 4-O-beta-D-glucoside) 1600 M^-1 s^-1
  values for mutant Y308F, pH 6.5, 37.0 °C: Km(Quercetin 4-O-beta-D-glucoside) 3.93e-05 M, kcat(Quercetin 4-O-beta-D-glucoside) 0.42 s^-1, kcat/Km(Quercetin 4-O-beta-D-glucoside) 1e+04 M^-1 s^-1
Homo sapiens: beta-glucosidase (EC 3.2.1.21), GBA3 (Q9H227). Source: The crystal structure of human cytosolic beta-glucosidase unravels the substrate aglycone specificity of a family 1 glycoside hydrolase (PMID 17555766).
  H2O + Quercetin 4-O-beta-D-glucoside => beta-D-Glucose + Quercetin; recombinant; pH 6.5, 37 °C; concentration(Quercetin 4-O-beta-D-glucoside) 1e-05 to 0.0005 M, specific enz. activity 2.667e-05 katal g^-1, Km(Quercetin 4-O-beta-D-glucoside) 3.02e-05 ± 1.7e-06 M, kcat 1.5 ± 0.02 s^-1, kcat/Km(Quercetin 4-O-beta-D-glucoside) 4.97e+04 M^-1 s^-1
  Quercetin 4-O-beta-D-glucoside + H2O => Quercetin + beta-D-Glucose
  H2O + Quercetin 4-O-beta-D-glucoside => Quercetin + beta-D-Glucose
  H2O + Quercetin 4-O-beta-D-glucoside => beta-D-Glucose + Quercetin
  Quercetin 4-O-beta-D-glucoside + H2O => beta-D-Glucose + Quercetin